AMP biosynthesis via de novo pathway in Escherichia coli O7:K1 (strain IAI39 / ExPEC)

Class: Purine metabolism

Sub-pathway: AMP from IMP
Step 1 of 2: Adenylosuccinate synthetase, gene purA (ECIAI39_4642), UniProt B7NTN3, EC 6.3.4.4
  IMP + L-aspartate + GTP = N(6)-(1,2-dicarboxyethyl)-AMP + GDP + phosphate + 2 H(+) [RHEA:15753]
  Cofactors: Mg(2+)
  Location: Cytoplasm
  Evidence for the pathway: by sequence model
